Ligand: [Ile5,Trp23]PTHrP-(1-36) (human)
Type: peptide

Targets:
- PTH1 receptor [PTH1R] (agonist, full agonist; pIC50 7.4-7.8; human; PMID 8702701, 10537121)
- PTH2 receptor [PTH2R] (agonist, full agonist; pIC50 7.1-8.0; human; PMID 8702701, 10537121)